EC 1.14.13.39: nitric-oxide synthase (NADPH) (BRENDA) (part 2 of 15)
Reaction: 2 L-arginine + 2 NADPH + 2 H+ + 2 O2 = 2 Nomega-hydroxy-L-arginine + 2 NADP+ + 2 H2O

Protein (continued):
- nos (O34453); Bacillus subtilis, Bacillus subtilis 168, Bacillus subtilis subsp. subtilis, Bacillus subtilis subsp. subtilis 168 [Wang 2004, Holden 2014]
- NOS (O61309); Lymnaea stagnalis [Nacsa 2015]
- nos1 (E1XU24) (neuronal isoform); Stramonita haemastoma [Cioni 2012]
- NOS1 (P29475), NOS2 (P35228); Homo sapiens [Aquilano 2008, Rosa 2008]
- Nos1 (P29476); Rattus norvegicus, Rattus norvegicus Wistar, Rattus norvegicus Sprague-Dawley, Rattus norvegicus Sprague Dawley [Fedorov 2004, Wei 2008, Heesch 2009, Li 2008, Cantoni 2008, Serfozo 2008, Sobolewska-Stawiarz 2014, Yokom 2014, Dai 2017, Hristov 2019, Di Natale 2022, Yan 2021, Freire 2020, Seckler 2020]
- Nos1 (P29476) (brain isoform); Rattus norvegicus [Watanabe 2011]
- Nos1 (P29476) (isozyme nNOS); Rattus norvegicus [Ghosh 2006]
- Nos1 (P29476) (neuronal enzyme); Rattus norvegicus [Moreau 2004]
- Nos1 (P29476), Nos2 (Q06518); Rattus norvegicus [Kim 2008, Minardi 2008]
- Nos1 (P29476), Nos3 (Q62600); Rattus norvegicus [Sullivan 2008]
- Nos2 (P29477); Mus musculus, Mus musculus C57BL/6 [Wang 2005, Fedorov 2004, Moreno 2008, Wang 2009, Al-Harbi 2017, Yan 2020]
- Nos2 (P29477) (cytokine-inducible in macrophage); Mus musculus [McMillan 2000]
- Nos2 (P29477) (inducible enzyme); Mus musculus [Jackson 2005]
- Nos2 (P29477) (inducible oxygenase domain); Mus musculus [Wang 2004]
- NOS2 (P35228); Homo sapiens [Nishida 2008]
- NOS2 (P35228) (isoform Nos2, inducible nitric oxide synthase); Homo sapiens [Li 2012b]
- Nos2 (Q06518); Rattus norvegicus [Sabat 2009]
- Nos2 (Q06518) (male Sprague-Dawley rats, isozyme iNOS); Rattus norvegicus [Wei 2005]
- Nos2 (Q06518), Nos3 (Q62600); Rattus norvegicus [Oktem 2009]
- NOS3 (P29473); Bos taurus [Ingledew 2005, Tran 2008, Tran 2009, Chen 2017]
- NOS3 (P29474); Homo sapiens [Lenasi 2008, Ibiza 2008, Chennoufi 2019, Guerby 2021]
- NOS3 (P29474) (isozyme eNOS); Homo sapiens [Ghosh 2006]
- NOS3 (P29474), NOS1 (P29475); Homo sapiens [Mikula 2009, Igarashi 2009]
- NOS3 (P29474), NOS1 (P29475), NOS2 (P35228); Homo sapiens [Brindicci 2009]
- Nos3 (P70313); Mus musculus [Jin 2009, Rouaud 2014]
- Nos3 (P70313) (tight-skin 1 mouse strain); Mus musculus [Dooley 2008]
- Q9BDQ7 (fragment of iNOS); Bos taurus [Widdison 2007]

Reaction and mechanism:
- 2 L-arginine + 3 NADPH + 3 H+ + 4 O2 = 2 L-citrulline + 2 nitric oxide + 3 NADP+ + 4 H2O (alignment of heme-binding domain amino acid sequences of NOS); Mus musculus [Iwasaki 1999]
- 2 L-arginine + 3 NADPH + 3 H+ + 4 O2 = 2 L-citrulline + 2 nitric oxide + 3 NADP+ + 4 H2O (analysis of catalytic site by Fourier transform infrared spectroscopy, extent of modulation of vibrational modes upon photolysis of CO compound); Bos taurus [Ingledew 2005]
- 2 L-arginine + 3 NADPH + 3 H+ + 4 O2 = 2 L-citrulline + 2 nitric oxide + 3 NADP+ + 4 H2O (analysis of transition states via stopped-flow spectroscopy); Bacillus subtilis, Mus musculus [Wang 2004]
- 2 L-arginine + 3 NADPH + 3 H+ + 4 O2 = 2 L-citrulline + 2 nitric oxide + 3 NADP+ + 4 H2O (cytochrome P-450 enzyme); Mus musculus, Rattus norvegicus [Stuehr 1992, White 1992]
- 2 L-arginine + 3 NADPH + 3 H+ + 4 O2 = 2 L-citrulline + 2 nitric oxide + 3 NADP+ + 4 H2O (dimerization is required, activation of NO-synthesis by enabling electron transfer between the reductase and the oxygenase domains, isolated monomers are inactive); Mus musculus [Siddhanta 1996]
- 2 L-arginine + 3 NADPH + 3 H+ + 4 O2 = 2 L-citrulline + 2 nitric oxide + 3 NADP+ + 4 H2O (interaction and electrontransfer between enzyme domains and bound cofactors calmodulin, FMN, FAD, tetrahydrobiopterin, heme, and NADPH, overview); Mus musculus, Rattus norvegicus, Homo sapiens [Ghosh 2006]
- 2 L-arginine + 3 NADPH + 3 H+ + 4 O2 = 2 L-citrulline + 2 nitric oxide + 3 NADP+ + 4 H2O (isoform I and II are regulated by Ca2+/calmodulin, isoform II is Ca2+-independent, but requires calmodulin, inducible by cytokines); Mus musculus, Homo sapiens, Rattus norvegicus, Sus scrofa, Bos taurus [Foerstermann 1994]
- 2 L-arginine + 3 NADPH + 3 H+ + 4 O2 = 2 L-citrulline + 2 nitric oxide + 3 NADP+ + 4 H2O (possible mechanism); Mus musculus, Rattus norvegicus [White 1992]
- 2 L-arginine + 3 NADPH + 3 H+ + 4 O2 = 2 L-citrulline + 2 nitric oxide + 3 NADP+ + 4 H2O (reaction and kinetic mechanism); Staphylococcus aureus, Bacillus subtilis [Chartier 2007b]
- 2 L-arginine + 3 NADPH + 3 H+ + 4 O2 = 2 L-citrulline + 2 nitric oxide + 3 NADP+ + 4 H2O (reaction mechanism, NO release and transport, overview, NO formation through sequential electron transfer and the oxidation of L-arginine, in the catalytic process, FMN, FAD, and tetrahydrobiopterin are required as coenzymes, and the presence of Ca2+/calmodulin can aid the electron transfer, isozymes NOS1 and NOS3 perform a similar reaction mechanism); Homo sapiens [Chen 2007]
- 2 L-arginine + 3 NADPH + 3 H+ + 4 O2 = 2 L-citrulline + 2 nitric oxide + 3 NADP+ + 4 H2O (reaction mechanism, the reaction of the enzyme with oxygen is fast and takes place within several steps, separated by ephemeral intermediates, two short-lived oxy-compounds OxyI and OxyII); Homo sapiens, Rattus norvegicus [Marchal 2005]
- 2 L-arginine + 3 NADPH + 3 H+ + 4 O2 = 2 L-citrulline + 2 nitric oxide + 3 NADP+ + 4 H2O (relation between structure, function and binding of prosthetic groups during dissociation, unfolding and renaturation); Mus musculus [Abu-Soud 1995]
- 2 L-arginine + 3 NADPH + 3 H+ + 4 O2 = 2 L-citrulline + 2 nitric oxide + 3 NADP+ + 4 H2O (structure-function study of macrophage enzyme); Mus musculus [Baek 1993]
- 2 L-arginine + 3 NADPH + 3 H+ + 4 O2 = 2 L-citrulline + 2 nitric oxide + 3 NADP+ + 4 H2O (subunits align in head-to-head manner with oxygenase domains interacting to form a dimer and reductase domains existing as independent extensions); Mus musculus [Ghosh 1995]
- 2 L-arginine + 3 NADPH + 3 H+ + 4 O2 = 2 L-citrulline + 2 nitric oxide + 3 NADP+ + 4 H2O (the key structural features that are involved in the substrate and active site interaction are highly conserved, e.g. residues Pro214, Glu235, Trp234, Tyr237, Asn246, and Gln129, substrate binding structure and mechanism, overview); Bacillus anthracis [Midha 2005]

Natural substrates and products:
- Drosophila dNOS is a more efficient and active NO synthase than the mammalian NOS enzymes, which may allow it to function more broadly in cell signaling and immune functions in the fruit fly; Drosophila melanogaster [Ray 2007a]
- NO is implicated in the pathogenesis of liver cirrhosis, overview; Rattus norvegicus [Wei 2005]
- NO represents the endogenous activator of soluble guanylyl cyclase; Rattus norvegicus, Rattus norvegicus Sprague-Dawley, Sus scrofa, Homo sapiens [Schmidt 1992, Klatt 1992b, Knowles 1990b, Werner-Felmayer 1993]
- Pseudomonas aeruginosa stimulates expression of inducible nitric oxide synthase by A-549 cells. NO may be the mediator of epithelial damage caused by Pseudomonas aeruginosa; Homo sapiens [Dowling 1998]
- calmodulin-controlled isoforms are signal generators, overview; Mus musculus, Rattus norvegicus, Homo sapiens [Ghosh 2006]
- caveolin-1 is a prominent NOS-interacting protein in rat polymorphonuclear neutrophils; Rattus norvegicus [Saini 2006]
- cell-specific gene regulation mechanism of the endothelial isozyme in the vascular endothelium involving endothelial-specific promoter, binding sites for AP-1, high affinity Sp1-binding sites and GATA promoter sites, and several, e.g. octameric, transcriptional regulators, epigenetic regulatory mechanisms in vascular endothelial cell-specific gene expression, genetic, endothelial-specific regulation model, overview; Homo sapiens [Fish 2006]
- crude, boiled or ethanolic and dried extracts of Ganoderma applanatum show antioxidant activity, inhibition of lipid peroxidation, and potent hydroxylradical scavenging activity, overview; Ganoderma applanatum [Acharya 2005]
- dNOS participates in essential developmental and behavioral aspects of the fruit fly; Drosophila melanogaster [Ray 2007b]
- eNOS is an important negative regulator of AMP-activated protein kinase phosphorylation and intracellular H2O2 generation in endothelial cells; Mus musculus [Jin 2009]
- eNOS uncoupling is known to be controlled by substrate/cofactor availability, and the uncoupled reactions play important roles under various physiological/pathological conditions, such as atherosclerosis and septic shock; Rattus norvegicus [Gao 2007]
- enzyme shows also superoxide formation activity; Bos taurus [Wever 1997]
- genetic regulation, mechanism, eNOS expression is controlled by both histone acetylation and lysine 4 methylation of histone H3 at eNOS proximal promoter regions, overview; Homo sapiens [Fish 2005]
- iNOS modulates endothelin-1-dependent release of prostacyclin and inhibition of platelet aggregation ex vivo in the mouse, overview; Mus musculus [Carrier 2007]
- increased iNOS expression due to ethanol intake is responsible for gender differences in the vascular effects elicited by chronic ethanol consumption, while ovarian hormones do not play a role, overview; Rattus norvegicus [Tirapelli 2008]
- inducible nitric-oxide synthase-derived NO contributes to the pathophysiology of intestinal inflammation in the colon; Mus musculus [Krieglstein 2007]
- neuronal NO synthase may be involved in the pathogenesis of acute lung injury after smoke inhalation injury followed by bacterial instillation in the airway; Homo sapiens [Enkhbaatar 2003]
- nitric-oxide synthase 2 interacts with CD74 and inhibits its cleavage by caspase during dendritic cell development; Mus musculus [Huang 2008]
- postsynaptic density 95 proteins mediate the complex formation of neuronal nitric oxide synthase and N-methyl-D-aspartate receptors; Cricetulus griseus [Ishii 2006]
- the bacterial enzyme, bNOS, lacks an essential reductase domain, that supplies electrons during NO biosynthesis, and is thus limited with respect to a pool of available redox partners, but does produce NO in living cells and accomplish this task by hijacking available cellular redox partners that are not normally committed to NO production, bacterial reductase also supports NO synthesis by the oxygenase domain of mammalian NOS expressed in Escherichia coli, overview; Bacillus subtilis, Bacillus anthracis [Gusarov 2008]
- the bioavailability of substrates (L-arginine and O2) and the cofactor BH4 are important elements of enzyme activity; Homo sapiens [Guerby 2021]
- the enzyme exclusively performs the nitric oxide synthesis, an essential biological mediator, and of peroxynitrite, a well known cytotoxic agent involved innumerouspathophysiological processes, NOSs have the unique ability to both produce and activate peroxynitrite, overview; Mus musculus [Marechal 2007]
- the enzyme is involved in a multi-turnover process that results in NO as a product, NO is important in various pathological and physiological processes, NO produced by Bacillus anthracis may also have a pivotal pathophysiological role in anthrax infection; Bacillus anthracis [Midha 2005]
- the enzyme might be involved in the infectivity and/or escaping mechanism of the parasite; Leishmania amazonensis [Genestra 2006]
- three unique structural elements are involved in the catalytic suppression of NOS: an autoinhibitory element in the FMN binding module, a CD2A loop in the connecting subdomain, and a C-terminal extension or tail, the C-terminal tail of nNOS is a regulatory element that suppresses nNOS activities in the absence of bound calmodulin, it may help stabilize the FMN-shielded conformation by holding the FMN module up against the FNR module as required for inter-flavin electron transfer, mechanism, overview; Rattus norvegicus [Tiso 2007]
- 2 L-arginine + 3 NADPH + 3 H+ + 4 O2 -> 2 citrulline + 2 nitric oxide + 3 NADP+ + 4 H2O; Mus musculus, Staphylococcus aureus, Bacillus subtilis, Triatoma infestans, Rattus norvegicus, Bos taurus [Krieglstein 2007, Chartier 2007a, Settembrini 2007, Langnaese 2007, Li 2007, Marechal 2007, Chartier 2007b, Wang 2007b, Gao 2007, Wei 2008, Huang 2008, Ilagan 2008]
- 2 L-arginine + 3 NADPH + 3 H+ + 4 O2 -> 2 citrulline + 2 nitric oxide + 3 NADP+ + 4 H2O (NO from acetylsalicylic acid-activated enzyme is involved in thrombolysis, overview); Homo sapiens [Karmohapatra 2007]
- 2 L-arginine + 3 NADPH + 3 H+ + 4 O2 -> 2 citrulline + 2 nitric oxide + 3 NADP+ + 4 H2O (NO is an important signalling molecule, released by numerous cells, that acts in many tissues to regulate a diverse range of physiological and biological processes, including neurotransmission, immune defence and the regulation of apoptosis. NO plays a major role in the killing of intracellular pathogens as part of the innate immune response); Bos taurus [Widdison 2007]
- 2 L-arginine + 3 NADPH + 3 H+ + 4 O2 -> 2 citrulline + 2 nitric oxide + 3 NADP+ + 4 H2O (overall reaction, overview); Drosophila melanogaster [Ray 2007a]
- 2 L-arginine + 3 NADPH + 3 H+ + 4 O2 -> 2 citrulline + 2 nitric oxide + 3 NADP+ + 4 H2O (regulatory mechanism, overview); Drosophila melanogaster [Ray 2007b]
- 2 L-arginine + 3 NADPH + 3 H+ + 4 O2 -> 2 L-citrulline + 2 nitric oxide + 3 NADP+ + 4 H2O (endothelial nitric oxide synthase (eNOS) is responsible for maintaining systemic blood pressure, vascular remodeling and angiogenesis); Bos taurus [Chen 2017]

References:
[Stuehr 1992] Stuehr, D.J.; Ikeda-Saito, M. Spectral characterization of brain and macrophage nitric oxide synthases. Cytochrome P-450-like hemeproteins that contain a flavin semiquinone radical (1992), J. Biol. Chem., 267, 20547-20550.
[Schmidt 1992] Schmidt, H.H.H.W.; Smith, R.M.; Nakane, M.; Murad, F. Ca2+/calmodulin-dependent NO synthase type I: a biopteroflavoprotein with Ca2+/calmodulin-independent diaphorase and reductase activities (1992), Biochemistry, 31, 3243-3249.
[White 1992] White, K.A.; Marletta, M.A. Nitric oxide synthase is a cytochrome P-450 type hemoprotein (1992), Biochemistry, 31, 6627-6631.
[Klatt 1992b] Klatt, P.; Heinzel, B.; John, M.; Kastner, M.; Böhme, E.; Mayer, B. Ca2+/calmodulin-dependent cytochrome c reductase activity of brain nitric oxide synthase (1992), J. Biol. Chem., 267, 11374-11378.
[Knowles 1990b] Knowles, R.G.; Palacios, M.; Palmer, R.M.J.; Moncada, S. Kinetic characteristics of nitric oxide synthase from rat brain (1990), Biochem. J., 269, 207-210.
[Werner-Felmayer 1993] Werner-Felmayer, G.; Werner, E.R.; Fuchs, D.; Hausen, A.; Mayer, B.; Reibnegger, G.; Weiss, G.; Wachter, H. Calcium/calmodulin-dependent nitric oxide synthase activity in the human cervix carcinoma cell line ME-180 (1993), Biochem. J., 289, 357-361.
[Iwasaki 1999] Iwasaki, T.; Hori, H.; Hayashi, Y.; Nishino, T.; Tamura, K.; Oue, S.; Iizuka, T.; Ogura, T.; Esumi, H. Characterization of mouse nNOS2, a natural variant of neuronal nitric-oxide synthase produced in the central nervous system by selective alternative splicing (1999), J. Biol. Chem., 274, 17559-17566.
[McMillan 2000] McMillan, K.; Adler, M.; Auld, D.S.; Baldwin, J.J.; Blasko, E.; Browne, L.J.; Chelsky, D.; Davey, D.; Dolle, R.E.; Eagen, K.A.; Erickson, S.; Feldman, R.I.; Glaser, C.B.; Mallari, C.; Morrissey, M.M.; Ohlmeyer, M.H.J.; Pan, G.; Parkinson, J.F.; Phillips, G.B.; Polokoff, M.A.; Sigal, N.H.; Vergona, R.; Whitlow, M.; Young, T.A.; Devlin, J.J Allosteric inhibitors of inducible nitric oxide synthase dimerization discovered via combinatorial chemistry (2000), Proc. Natl. Acad. Sci. USA, 97, 1506-1511.
[Siddhanta 1996] Siddhanta, U.; Wu, C.; Abu-Soud, H.M.; Zhang, J.; Ghosh, D.K.; Stuehr, D.J. Heme iron reduction and catalysis by a nitric oxide synthase heterodimer containing one reductase and two oxygenase domains (1996), J. Biol. Chem., 271, 7309-7312.
[Baek 1993] Baek, K.J.; Thiel, B.A.; Lucas, S.; Stuehr, D.J. Macrophage nitric oxide synthase subunits. Purification, characterization, and role of prosthetic groups and substrate in regulating their association into a dimeric enzyme (1993), J. Biol. Chem., 268, 21120-21129.
[Ghosh 1995] Ghosh, D.K.; Stuehr, D.J. Macrophage NO synthase: characterization of isolated oxygenase and reductase domains reveals a head-to-head subunit interaction (1995), Biochemistry, 34, 801-807.
[Foerstermann 1994] Foerstermann, U.; Closs, E.I.; Pollock, J.S.; Nakane, M.; Schwarz, P.; Gath, I.; Kleinert, H. Nitric oxide synthase isoenzymes. Characterization, purification, molecular cloning, and functions (1994), Hypertension, 23, 1121-1131.
[Wever 1997] Wever, R.M.F.; Van Dam, T.; Van Rijn, H.J.M.; De Groot, F.; Rabelink, T.J. Tetrahydrobiopterin regulates superoxide and nitric oxide generation by recombinant endothelial nitric oxide synthase (1997), Biochem. Biophys. Res. Commun., 237, 340-344.
[Abu-Soud 1995] Abu-Soud, H.M.; Loftus, M.; Stuehr, D.J. Subunit dissociation and unfolding of macrophage NO synthase: relationship between enzyme structure, prosthetic group binding, and catalytic function (1995), Biochemistry, 34, 11167-11175.
[Ingledew 2005] Ingledew, W.J.; Smith, S.M.; Gao, Y.T.; Jones, R.J.; Salerno, J.C.; Rich, P.R. Ligand, cofactor, and residue vibrations in the catalytic site of endothelial nitric oxide synthase (2005), Biochemistry, 44, 4238-4246.
[Wang 2005] Wang, Z.Q.; Wei, C.C.; Santolini, J.; Panda, K.; Wang, Q.; Stuehr, D.J. A tryptophan that modulates tetrahydrobiopterin-dependent electron transfer in nitric oxide synthase regulates enzyme catalysis by additional mechanisms (2005), Biochemistry, 44, 4676-4690.
[Wang 2004] Wang, Z.Q.; Wei, C.C.; Sharma, M.; Pant, K.; Crane, B.R.; Stuehr, D.J. A conserved Val to Ile switch near the heme pocket of animal and bacterial nitric-oxide synthases helps determine their distinct catalytic profiles (2004), J. Biol. Chem., 279, 19018-19025.
[Moreau 2004] Moreau, M.; Takahashi, H.; Sari, M.A.; Boucher, J.L.; Sagami, I.; Shimizu, T.; Mansuy, D. Importance of valine 567 in substrate recognition and oxidation by neuronal nitric oxide synthase (2004), J. Inorg. Biochem., 98, 1200-1209.
[Fedorov 2004] Fedorov, R.; Vasan, R.; Ghosh, D.K.; Schlichting, I. Structures of nitric oxide synthase isoforms complexed with the inhibitor AR-R17477 suggest a rational basis for specificity and inhibitor design (2004), Proc. Natl. Acad. Sci. USA, 101, 5892-5897.
[Enkhbaatar 2003] Enkhbaatar, P.; Murakami, K.; Shimoda, K.; Mizutani, A.; McGuire, R.; Schmalstieg, F.; Cox, R.; Hawkins, H.; Jodoin, J.; Lee, S.; Traber, L.; Herndon, D.; Traber, D. Inhibition of neuronal nitric oxide synthase by 7-nitroindazole attenuates acute lung injury in an ovine model (2003), Am. J. Physiol., 285, R366-372.
[Dowling 1998] Dowling, R.B.; Newton, R.; Robichaud, A.; Cole, P.J.; Barnes, P.J.; Wilson, R. Effect of inhibition of nitric oxide synthase on Pseudomonas aeruginosa infection of respiratory mucosa in vitro (1998), Am. J. Respir. Cell Mol. Biol., 19, 950-958.
[Genestra 2006] Genestra, M.; Guedes-Silva, D.; Souza, W.J.; Cysne-Finkelstein, L.; Soares-Bezerra, R.J.; Monteiro, F.P.; Leon, L.L. Nitric oxide synthase (NOS) characterization in Leishmania amazonensis axenic amastigotes (2006), Arch. Med. Res., 37, 328-333.
[Midha 2005] Midha, S.; Mishra, R.; Aziz, M.A.; Sharma, M.; Mishra, A.; Khandelwal, P.; Bhatnagar, R. Cloning, expression, and characterization of recombinant nitric oxide synthase-like protein from Bacillus anthracis (2005), Biochem. Biophys. Res. Commun., 336, 346-356.
[Marchal 2005] Marchal, S.; Gorren, A.C.; Andersson, K.K.; Lange, R. Hunting oxygen complexes of nitric oxide synthase at low temperature and high pressure (2005), Biochem. Biophys. Res. Commun., 338, 529-535.
[Jackson 2005] Jackson, S.A.; Sahni, S.; Lee, L.; Luo, Y.; Nieduzak, T.R.; Liang, G.; Chiang, Y.; Collar, N.; Fink, D.; He, W.; Laoui, A.; Merrill, J.; Boffey, R.; Crackett, P.; Rees, B.; Wong, M.; Guilloteau, J.P.; Mathieu, M.; Rebello, S.S. Design, synthesis and characterization of a novel class of coumarin-based inhibitors of inducible nitric oxide synthase (2005), Bioorg. Med. Chem., 13, 2723-2739.
[Fish 2006] Fish, J.E.; Marsden, P.A. Endothelial nitric oxide synthase: insight into cell-specific gene regulation in the vascular endothelium (2006), Cell. Mol. Life Sci., 63, 144-162.
[Chen 2007] Chen, K.; Popel, A.S. Vascular and perivascular nitric oxide release and transport: Biochemical pathways of neuronal nitric oxide synthase (NOS1) and endothelial nitric oxide synthase (NOS3) (2007), Free Radic. Biol. Med., 42, 811-822.
[Acharya 2005] Acharya, K.; Yonzone, P.; Rai, M.; Rupa, A. Antioxidant and nitric oxide synthase activation properties of Ganoderma applanatum (2005), Indian J. Exp. Biol., 43, 926-929.
[Fish 2005] Fish, J.E.; Matouk, C.C.; Rachlis, A.; Lin, S.; Tai, S.C.; DAbreo, C.; Marsden, P.A. The expression of endothelial nitric-oxide synthase is controlled by a cell-specific histone code (2005), J. Biol. Chem., 280, 24824-24838.
[Ghosh 2006] Ghosh, D.K.; Holliday, M.A.; Thomas, C.; Weinberg, J.B.; Smith, S.M.; Salerno, J.C. Nitric-oxide synthase output state. Design and properties of nitric-oxide synthase oxygenase/FMN domain constructs (2006), J. Biol. Chem., 281, 14173-14183.
[Saini 2006] Saini, R.; Patel, S.; Saluja, R.; Sahasrabuddhe, A.A.; Singh, M.P.; Habib, S.; Bajpai, V.K.; Dikshit, M. Nitric oxide synthase localization in the rat neutrophils: immunocytochemical, molecular, and biochemical studies (2006), J. Leukoc. Biol., 79, 519-528.
[Ishii 2006] Ishii, H.; Shibuya, K.; Ohta, Y.; Mukai, H.; Uchino, S.; Takata, N.; Rose, J.A.; Kawato, S. Enhancement of nitric oxide production by association of nitric oxide synthase with N-methyl-D-aspartate receptors via postsynaptic density 95 in genetically engineered Chinese hamster ovary cells: real-time fluorescence imaging using nitric oxide sensiti (2006), J. Neurochem., 96, 1531-1539.
[Wei 2005] Wei, C.L.; Hon, W.M.; Lee, K.H.; Khoo, H.E. Temporal expression of hepatic inducible nitric oxide synthase in liver cirrhosis (2005), World J. Gastroenterol., 11, 362-367.
[Karmohapatra 2007] Karmohapatra, S.K.; Chakraborty, K.; Kahn, N.N.; Sinha, A.K. The role of nitric oxide in aspirin induced thrombolysis in vitro and the purification of aspirin activated nitric oxide synthase from human blood platelets (2007), Am. J. Hematol., 82, 986-995.
[Krieglstein 2007] Krieglstein, C.F.; Anthoni, C.; Cerwinka, W.H.; Stokes, K.Y.; Russell, J.; Grisham, M.B.; Granger, D.N. Role of blood- and tissue-associated inducible nitric-oxide synthase in colonic inflammation (2007), Am. J. Pathol., 170, 490-496.
[Chartier 2007a] Chartier, F.J.; Couture, M. Interactions between substrates and the haem-bound nitric oxide of ferric and ferrous bacterial nitric oxide synthases (2007), Biochem. J., 401, 235-245.
[Ray 2007a] Ray, S.S.; Tejero, J.; Wang, Z.Q.; Dutta, T.; Bhattacharjee, A.; Regulski, M.; Tully, T.; Ghosh, S.; Stuehr, D.J. Oxygenase domain of Drosophila melanogaster nitric oxide synthase: unique kinetic parameters enable a more efficient NO release (2007), Biochemistry, 46, 11857-11864.
[Ray 2007b] Ray, S.S.; Sengupta, R.; Tiso, M.; Haque, M.M.; Sahoo, R.; Konas, D.W.; Aulak, K.; Regulski, M.; Tully, T.; Stuehr, D.J.; Ghosh, S. Reductase domain of Drosophila melanogaster nitric-oxide synthase: redox transformations, regulation, and similarity to mammalian homologues (2007), Biochemistry, 46, 11865-11873.
[Tiso 2007] Tiso, M.; Tejero, J.; Panda, K.; Aulak, K.S.; Stuehr, D.J. Versatile regulation of neuronal nitric oxide synthase by specific regions of its C-terminal tail (2007), Biochemistry, 46, 14418-14428.
[Tirapelli 2008] Tirapelli, C.R.; Fukada, S.Y.; Yogi, A.; Chignalia, A.Z.; Tostes, R.C.; Bonaventura, D.; Lanchote, V.L.; Cunha, F.Q.; de Oliveira, A.M. Gender-specific vascular effects elicited by chronic ethanol consumption in rats: a role for inducible nitric oxide synthase (2008), Br. J. Pharmacol., 153, 468-479.
[Settembrini 2007] Settembrini, B.P.; Coronel, M.F.; Nowicki, S.; Nighorn, A.J.; Villar, M.J. Distribution and characterization of nitric oxide synthase in the nervous system of Triatoma infestans (Insecta: Heteroptera) (2007), Cell Tissue Res., 328, 421-430.
[Langnaese 2007] Langnaese, K.; Richter, K.; Smalla, K.H.; Krauss, M.; Thomas, U.; Wolf, G.; Laube, G. Splice-isoform specific immunolocalization of neuronal nitric oxide synthase in mouse and rat brain reveals that the PDZ-complex-building nNOSalpha beta-finger is largely exposed to antibodies (2007), Dev. Neurobiol., 67, 422-437.
[Li 2007] Li, D.; Kabir, M.; Stuehr, D.J.; Rousseau, D.L.; Yeh, S.R. Substrate- and isoform-specific dioxygen complexes of nitric oxide synthase (2007), J. Am. Chem. Soc., 129, 6943-6951.
[Marechal 2007] Marechal, A.; Mattioli, T.A.; Stuehr, D.J.; Santolini, J. Activation of peroxynitrite by inducible nitric-oxide synthase: a direct source of nitrative stress (2007), J. Biol. Chem., 282, 14101-14112.
[Chartier 2007b] Chartier, F.J.; Couture, M. Substrate-specific interactions with the heme-bound oxygen molecule of nitric-oxide synthase (2007), J. Biol. Chem., 282, 20877-20886.
[Wang 2007b] Wang, Z.; Lawson, R.J.; Buddha, M.R.; Wei, C.; Crane, B.R.; Munro, A.W.; Stuehr, D.J. Bacterial flavodoxins support nitric oxide production by Bacillus subtilis nitric-oxide synthase (2007), J. Biol. Chem., 282, 2196-2202.
[Gao 2007] Gao, Y.T.; Roman, L.J.; Martasek, P.; Panda, S.P.; Ishimura, Y.; Masters, B.S. Oxygen metabolism by endothelial nitric-oxide synthase (2007), J. Biol. Chem., 282, 28557-28565.
[Wei 2008] Wei, C.C.; Wang, Z.Q.; Tejero, J.; Yang, Y.P.; Hemann, C.; Hille, R.; Stuehr, D.J. Catalytic reduction of a tetrahydrobiopterin radical within nitric-oxide synthase (2008), J. Biol. Chem., 283, 11734-11742.
[Gusarov 2008] Gusarov, I.; Starodubtseva, M.; Wang, Z.Q.; McQuade, L.; Lippard, S.J.; Stuehr, D.J.; Nudler, E. Bacterial nitric-oxide synthases operate without a dedicated redox partner (2008), J. Biol. Chem., 283, 13140-13147.
[Huang 2008] Huang, D.; Cai, D.T.; Chua, R.Y.; Kemeny, D.M.; Wong, S.H. Nitric-oxide synthase 2 interacts with CD74 and inhibits its cleavage by caspase during dendritic cell development (2008), J. Biol. Chem., 283, 1713-1722.
[Ilagan 2008] Ilagan, R.P.; Tiso, M.; Konas, D.W.; Hemann, C.; Durra, D.; Hille, R.; Stuehr, D.J. Differences in a conformational equilibrium distinguish catalysis by the endothelial and neuronal nitric-oxide synthase flavoproteins (2008), J. Biol. Chem., 283, 19603-19615.
[Carrier 2007] Carrier, E.; Brochu, I.; de Brum-Fernandes, A.J.; DOrleans-Juste, P. The inducible nitric-oxide synthase modulates endothelin-1-dependent release of prostacyclin and inhibition of platelet aggregation ex vivo in the mouse (2007), J. Pharmacol. Exp. Ther., 323, 972-978.
[Widdison 2007] Widdison, S.; Ashley, G.R.; Howard, C.J.; Coffey, T.J. Characterisation of bovine inducible nitric oxide synthase (2007), Vet. Immunol. Immunopathol., 117, 302-309.
[Moreno 2008] Moreno, J.A.; Sullivan, K.A.; Carbone, D.L.; Hanneman, W.H.; Tjalkens, R.B. Manganese potentiates nuclear factor-kappaB-dependent expression of nitric oxide synthase 2 in astrocytes by activating soluble guanylate cyclase and extracellular responsive kinase signaling pathways (2008), J. Neurosci. Res., 86, 2028-2038.
[Oktem 2009] Oktem, G.; Altay, B.; Turna, B.; Aktug, H.; Yavasoglu, A.; Yilmaz, O.; Semerci, B. Determination of nitric oxide synthase activity and apoptosis of germ cells in different obstruction models (2009), Acta Histochem., 111, 119-126.
[Brindicci 2009] Brindicci, C.; Kharitonov, S.A.; Ito, M.; Elliott, M.W.; Hogg, J.C.; Barnes, P.J.; Ito, K. Nitric oxide synthase isoenzyme expression and activity in peripheral lungs of COPD patients (2009), Am. J. Respir. Crit. Care Med., 181, 21-30.
[Kim 2008] Kim, J.; Park, H.; Myung-Hyun, J.; Han, S.H.; Chung, H.; Lee, J.S.; Park, J.S.; Yoon, M.Y. The effects of anthrax lethal factor on the macrophage proteome: potential activity on nitric oxide synthases (2008), Arch. Biochem. Biophys., 472, 58-64.
[Mikula 2009] Mikula, I.; Durocher, S.; Martasek, P.; Mutus, B.; Slama-Schwok, A. Isoform-specific differences in the nitrite reductase activity of nitric oxide synthases under hypoxia (2009), Biochem. J., 418, 673-682.
[Tran 2008] Tran, Q.K.; Leonard, J.; Black, D.J.; Persechini, A. Phosphorylation within an autoinhibitory domain in endothelial nitric oxide synthase reduces the Ca2+ concentrations required for calmodulin to bind and activate the enzyme (2008), Biochemistry, 47, 7557-7566.
[Heesch 2009] Heesch, C.M.; Zheng, H.; Foley, C.M.; Mueller, P.J.; Hasser, E.M.; Patel, K.P. Nitric oxide synthase activity and expression are decreased in the paraventricular nucleus of pregnant rats (2009), Brain Res., 1251, 140-150.
[Sullivan 2008] Sullivan, J.; Smart, E.; Pollock, D.; Pollock, J. Influence of salt on subcellular localization of nitric oxide synthase activity and expression in the renal inner medulla (2008), Clin. Exp. Pharmacol. Physiol., 35, 120-125.
[Lenasi 2008] Lenasi, H.; Strucl, M. The effect of nitric oxide synthase and cyclooxygenase inhibition on cutaneous microvascular reactivity (2008), Eur. J. Appl. Physiol., 103, 719-726.
[Minardi 2008] Minardi, D.; Ghiselli, R.; Lucarini, G.; Mocchegiani, F.; Filosa, A.; Zizzi, A.; Simonetti, O.; Orlando, F.; Pelliccioni, G.; Parri, G.; Saba, V.; Lo Muzio, L.; Biagini, G.; Montironi, R.; Muzzonigro, G. Activity and expression of nitric oxide synthase in rat bladder after sacral neuromodulation (2008), Int. J. Immunopathol. Pharmacol., 21, 129-135.
[Sabat 2009] Sabat, J.; Stuehr, D.J.; Yeh, S.R.; Rousseau, D.L. Characterization of the proximal ligand in the P420 form of inducible nitric oxide synthase (2009), J. Am. Chem. Soc., 131, 12186-12192.
[Li 2008] Li, H.; Das, A.; Sibhatu, H.; Jamal, J.; Sligar, S.G.; Poulos, T.L. Exploring the electron transfer properties of neuronal nitric-oxide synthase by reversal of the FMN redox potential (2008), J. Biol. Chem., 283, 34762-34772.
[Tran 2009] Tran, Q.K.; Leonard, J.; Black, D.J.; Nadeau, O.W.; Boulatnikov, I.G.; Persechini, A. Effects of combined phosphorylation at Ser-617 and Ser-1179 in endothelial nitric-oxide synthase on EC50(Ca2+) values for calmodulin binding and enzyme activation (2009), J. Biol. Chem., 284, 11892-11899.
[Wang 2009] Wang, X.; Zhao, Q.; Matta, R.; Meng, X.; Liu, X.; Liu, C.G.; Nelin, L.D.; Liu, Y. Inducible nitric-oxide synthase expression is regulated by mitogen-activated protein kinase phosphatase-1 (2009), J. Biol. Chem., 284, 27123-27134.
[Nishida 2008] Nishida, C.R.; Ortiz de Montellano, P.R. Reductive heme-dependent activation of the n-oxide prodrug AQ4N by nitric oxide synthase (2008), J. Med. Chem., 51, 5118-5120.
[Igarashi 2009] Igarashi, J.; Li, H.; Jamal, J.; Ji, H.; Fang, J.; Lawton, G.R.; Silverman, R.B.; Poulos, T.L. Crystal structures of constitutive nitric oxide synthases in complex with de novo designed inhibitors (2009), J. Med. Chem., 52, 2060-2066.
[Cantoni 2008] Cantoni, O.; Palomba, L.; Persichini, T.; Mariotto, S.; Suzuki, H.; Colasanti, M. Pivotal role of arachidonic acid in the regulation of neuronal nitric oxide synthase activity and inducible nitric oxide synthase expression in activated astrocytes (2008), Methods Enzymol., 440, 243-252.
[Aquilano 2008] Aquilano, K.; Baldelli, S.; Rotilio, G.; Ciriolo, M.R. Role of nitric oxide synthases in Parkinsons disease: a review on the antioxidant and anti-inflammatory activity of polyphenols (2008), Neurochem. Res., 33, 2416-2426.
[Serfozo 2008] Serfozo, Z.; Kiss, P.; Kukor, Z.; Lontay, B.; Palatka, K.; Varga, V.; Erdodi, F.; Elekes, K. Thyroid hormones affect the level and activity of nitric oxide synthase in rat cerebral cortex during postnatal development (2008), Neurochem. Res., 33, 569-578.
[Rosa 2008] Rosa, S.C.; Judas, F.; Lopes, M.C.; Mendes, A.F. Nitric oxide synthase isoforms and NF-kappaB activity in normal and osteoarthritic human chondrocytes: regulation by inducible nitric oxide (2008), Nitric Oxide, 19, 276-283.
[Ibiza 2008] Ibiza, S.; Perez-Rodriguez, A.; Ortega, A.; Martinez-Ruiz, A.; Barreiro, O.; Garcia-Dominguez, C.A.; Victor, V.M.; Esplugues, J.V.; Rojas, J.M.; Sanchez-Madrid, F.; Serrador, J.M. Endothelial nitric oxide synthase regulates N-Ras activation on the Golgi complex of antigen-stimulated T cells (2008), Proc. Natl. Acad. Sci. USA, 105, 10507-10512.
[Jin 2009] Jin, B.Y.; Sartoretto, J.L.; Gladyshev, V.N.; Michel, T. Endothelial nitric oxide synthase negatively regulates hydrogen peroxide-stimulated AMP-activated protein kinase in endothelial cells (2009), Proc. Natl. Acad. Sci. USA, 106, 17343-17348.
[Dooley 2008] Dooley, A.; Low, S.Y.; Holmes, A.; Kidane, A.G.; Abraham, D.J.; Black, C.M.; Bruckdorfer, K.R. Nitric oxide synthase expression and activity in the tight-skin mouse model of fibrosis (2008), Rheumatology, 47, 272-280.
[Watanabe 2011] Watanabe, M.; Itoh, K. Characterization of a novel posttranslational modification in neuronal nitric oxide synthase by small ubiquitin-related modifier-1 (2011), Biochim. Biophys. Acta, 1814, 900-907.
[Li 2012b] Li, W.; Fan, W.; Chen, L.; Elmore, B.O.; Piazza, M.; Guillemette, J.G.; Feng, C. Role of an isoform-specific serine residue in FMN-heme electron transfer in inducible nitric oxide synthase (2012), J. Biol. Inorg. Chem., 17, 675-685.
[Cioni 2012] Cioni, C.; Di Patti, M.C.; Venturini, G.; Modica, M.V.; Scarpa, F.; Oliverio, M.; Toni, M. Cellular, biochemical, and molecular characterization of nitric oxide synthase expressed in the nervous system of the prosobranch Stramonita haemastoma (Gastropoda, Neogastropoda) (2012), J. Comp. Neurol., 520, 364-383.
[Nacsa 2015] Nacsa, K.; Elekes, K.; Serfozo, Z. Ultrastructural localization of NADPH diaphorase and nitric oxide synthase in the neuropils of the snail CNS (2015), Micron, 75, 58-66 .
[Al-Harbi 2017] Al-Harbi, N.O.; Nadeem, A.; Ansari, M.A.; Al-Harbi, M.M.; Alotaibi, M.R.; AlSaad, A.M.; Ahmad, S.F. Psoriasis-like inflammation leads to renal dysfunction via upregulation of NADPH oxidases and inducible nitric oxide synthase (2017), Int. Immunopharmacol., 46, 1-8 .
[Sobolewska-Stawiarz 2014] Sobolewska-Stawiarz, A.; Leferink, N.G.; Fisher, K.; Heyes, D.J.; Hay, S.; Rigby, S.E.; Scrutton, N.S. Energy landscapes and catalysis in nitric-oxide synthase (2014), J. Biol. Chem., 289, 11725-11738 .
[Yokom 2014] Yokom, A.L.; Morishima, Y.; Lau, M.; Su, M.; Glukhova, A.; Osawa, Y.; Southworth, D.R. Architecture of the nitric-oxide synthase holoenzyme reveals large conformational changes and a calmodulin-driven release of the FMN domain (2014), J. Biol. Chem., 289, 16855-16865 .
[Holden 2014] Holden, J.K.; Lim, N.; Poulos, T.L. Identification of redox partners and development of a novel chimeric bacterial nitric oxide synthase for structure activity analyses (2014), J. Biol. Chem., 289, 29437-29445 .
[Dai 2017] Dai, Y.; Haque, M.M.; Stuehr, D.J. Restricting the conformational freedom of the neuronal nitric-oxide synthase flavoprotein domain reveals impact on electron transfer and catalysis (2017), J. Biol. Chem., 292, 6753-6764 .
[Rouaud 2014] Rouaud, F.; Romero-Perez, M.; Wang, H.; Lobnysheva, I.; Ramassamy, B.; Henry, E.; Tauc, P.; Giacchero, D.; Boucher, J.L.; Deprez, E.; Rocchi, S.; Slama-Schwok, A. Regulation of NADPH-dependent nitric oxide and reactive oxygen species signalling in endothelial and melanoma cells by a photoactive NADPH analogue (2014), Oncotarget, 5, 10650-10664 .
[Chen 2017] Chen, Y.; Jiang, B.; Zhuang, Y.; Peng, H.; Chen, W. Differential effects of heat shock protein 90 and serine 1179 phosphorylation on endothelial nitric oxide synthase activity and on its cofactors (2017), PLoS ONE, 12, e0179978 .
[Yan 2020] Yan, J.; Shang, F.F.; He, A.; Hu, S.; Luo, S.; Xia, Y. N-Glycosylation at Asn695 might suppress inducible nitric oxide synthase activity by disturbing electron transfer (2020), Acta Biochim. Biophys. Sin., 52, 1360-1372 .
[Hristov 2019] Hristov, M.; Landzhov, B.; Yakimova, K. Increased NADPH-diaphorase reactivity in the hypothalamic paraventricular nucleus and tanycytes following systemic administration of leptin in rats (2019), Acta Histochem., 121, 690-694 .
[Chennoufi 2019] Chennoufi, R.; Cabrie, A.; Nguyen, N.H.; Bogliotti, N.; Simon, F.; Cinquin, B.; Tauc, P.; Boucher, J.L.; Slama-Schwok, A.; Xie, J.; Deprez, E. Light-induced formation of NO in endothelial cells by photoactivatable NADPH analogues targeting nitric-oxide synthase (2019), Biochim. Biophys. Acta, 1863, 1127-1137 .
[Di Natale 2022] Di Natale, M.R.; Hunne, B.; Liew, J.J.M.; Fothergill, L.J.; Stebbing, M.J.; Furness, J.B. Morphologies, dimensions and targets of gastric nitric oxide synthase neurons (2022), Cell Tissue Res., 388, 19-32 .
[Yan 2021] Yan, T.; Kong, Y.; Fan, W.; Kang, J.; Chen, H.; He, H.; Huang, F. Expression of nitric oxide synthases in rat odontoblasts and the role of nitric oxide in odontoblastic differentiation of rat dental papilla cells (2021), Dev. Growth Differ., 63, 354-371 .
[Freire 2020] Freire, M.A.M.; Lima, R.R.; Nascimento, P.C.; Gomes-Leal, W.; Pereira, A. Effects of methylmercury on the pattern of NADPH diaphorase expression and astrocytic activation in the rat (2020), Ecotoxicol. Environ. Saf., 201, 110799 .
[Guerby 2021] Guerby, P.; Tasta, O.; Swiader, A.; Pont, F.; Bujold, E.; Parant, O.; Vayssiere, C.; Salvayre, R.; Negre-Salvayre, A. Role of oxidative stress in the dysfunction of the placental endothelial nitric oxide synthase in preeclampsia (2021), Redox Biol., 40, 101861 .
[Seckler 2020] Seckler, J.M.; Shen, J.; Lewis, T.H.J.; Abdulameer, M.A.; Zaman, K.; Palmer, L.A.; Bates, J.N.; Jenkins, M.W.; Lewis, S.J. NADPH diaphorase detects S-nitrosylated proteins in aldehyde-treated biological tissues (2020), Sci. Rep., 10, 21088 .